A glycan

## Properties
- Mass: 1114
- Composition: (Gal)1 (GlcNAc)3 (Man)2

The glycan described above: (Gal)1 (GlcNAc)3 (Man)2
KEGG glycan G02282

## Cross-references
- CCSD
- GlyTouCan: G13773HT
- JCGGDB: JCGG-STR009330
